Hemoglobins (cpd27230) in ModelSEED biochemistry

Synonyms: a hemoglobin

MetaCyc Hemoglobins

Consumed in:
- Hemoglobins <=> Fe-protoporphyrin IX + Globin-Fragments (rxn18138, EC 3.4.23.39)
- H2O + Hemoglobins <=> Fe-protoporphyrin IX + 2 Globin-Fragments (rxn42459, EC 3.4.23.39)
- H2O + Hemoglobins <=> Fe-protoporphyrin IX + Globin-Fragments (rxn44510, EC 3.4.23.38)